MNXR186191: reaction in the MetaNetX namespace

Reaction: a 2-oxo-3-(phosphooxy)propyl 3-oxoalkanoate (MNXM743809) + H2O (WATER) = a 3-hydroxy-2-oxopropyl 3-oxoalkanoate (MNXM743810) + phosphate (MNXM9)
Not balanced or not checked.
Compounds:
- a 2-oxo-3-(phosphooxy)propyl 3-oxoalkanoate (MNXM743809; metacycM:CPD-19941), C7H8O8P*, charge -2, SMILES [*]CC(=O)CC(=O)OCC(=O)COP(=O)([O-])[O-]
- H2O (WATER; mnx:WATER), H2O, charge 0, SMILES [H]O[H]
- a 3-hydroxy-2-oxopropyl 3-oxoalkanoate (MNXM743810; metacycM:CPD-19942), C7H9O5*, charge 0, SMILES [*]CC(=O)CC(=O)OCC(=O)CO
- phosphate (MNXM9; chebi:43474), HO4P, charge -2, SMILES [H]OP(=O)([O-])[O-]
EC numbers: 3.1.3

The same reaction in each source database:
- MetaCyc RXN-18651: a 2-oxo-3-(phosphooxy)propyl 3-oxoalkanoate + H2O => a 3-hydroxy-2-oxopropyl 3-oxoalkanoate + phosphate
- ModelSEED rxn45252: H2O + CPD-19941 = Phosphate + CPD-19942
